AhR activation in the thyroid leading to subsequent adverse neurodevelopmental outcomes
Homo sapiens pathway, WikiPathways WP5750
Classified as: brain disease pathway; thyroid follicular cell

Molecular Adverse Outcome Pathway for AOP 459, "AhR activation in the thyroid leading to Subsequent Adverse Neurodevelopmental Outcomes in Mammals". Key Event nodes and the relationships between them are from AOP-Wiki RDF 97191db (2026-08-01); the green pathway nodes are the molecular pathways mapped to each Key Event and approved in the molAOP Builder (snapshot 2026-08-13). The source AOP was developed in a non-human species; the mapped molecular pathways are human.

Interactions (the order is not curated; it follows the arrows of the diagram):
1. KE18: Activation, AhR is linked to [Aryl hydrocarbon receptor pathway]
2. KE18: Activation, AhR -> KE850: Induction, CYP1A2/CYP1A5
3. KE850: Induction, CYP1A2/CYP1A5 is linked to [Aryl hydrocarbon receptor response to main mediators PAH and TCDD]
4. KE850: Induction, CYP1A2/CYP1A5 is linked to [Oxidation by cytochrome P450]
5. KE850: Induction, CYP1A2/CYP1A5 -> KE1392: Increase, Oxidative Stress
6. KE1392: Increase, Oxidative Stress is linked to [Oxidative damage response]
7. KE1392: Increase, Oxidative Stress is linked to [Oxidative stress response]
8. KE1392: Increase, Oxidative Stress is linked to [Molecular pathway for oxidative stress]
9. KE1392: Increase, Oxidative Stress -> KE277: Thyroid hormone synthesis, Decreased
10. KE277: Thyroid hormone synthesis, Decreased is linked to [Thyroxine (thyroid hormone) production]
11. KE277: Thyroid hormone synthesis, Decreased -> KE281: Thyroxine (T4) in serum, Decreased
12. KE281: Thyroxine (T4) in serum, Decreased is linked to [Thyroxine (thyroid hormone) production]
13. KE281: Thyroxine (T4) in serum, Decreased -> KE280: Thyroxine (T4) in neuronal tissue, Decreased
14. KE280: Thyroxine (T4) in neuronal tissue, Decreased -> KE756: Hippocampal gene expression, Altered
15. KE756: Hippocampal gene expression, Altered is linked to [Hippocampal synaptogenesis and neurogenesis]
16. KE756: Hippocampal gene expression, Altered -> KE758: Hippocampal Physiology, Altered
17. KE758: Hippocampal Physiology, Altered is linked to [Complement system in neuronal development and plasticity]
18. KE758: Hippocampal Physiology, Altered is linked to [Hippocampal synaptogenesis and neurogenesis]
19. KE758: Hippocampal Physiology, Altered -> KE402: Cognitive function, decreased

Linked pathways: Oxidative damage response; Thyroxine (thyroid hormone) production; Oxidation by cytochrome P450; Oxidative stress response; Complement system in neuronal development and plasticity; Hippocampal synaptogenesis and neurogenesis; Molecular pathway for oxidative stress; Aryl hydrocarbon receptor pathway; Aryl hydrocarbon receptor response to main mediators PAH and TCDD
Notes on components:
- [Oxidative damage response]: molAOP Builder mapping: high confidence, responsive connection; assessment relationship=responsive, basis=known, specificity=includes, coverage=minor; approved 2026-07-29T16:47:55.081287
- [Thyroxine (thyroid hormone) production]: molAOP Builder mapping: high confidence, causative connection; assessment relationship=None, basis=None, specificity=None, coverage=None; approved 2026-03-03T08:48:33.834124
- [Oxidation by cytochrome P450]: molAOP Builder mapping: medium confidence, causative connection; assessment relationship=causative, basis=known, specificity=includes, coverage=minor; approved 2026-08-11T11:48:23.927708
- [Thyroxine (thyroid hormone) production]: molAOP Builder mapping: high confidence, other connection; assessment relationship=bidirectional, basis=known, specificity=specific, coverage=complete; approved 2026-08-10T12:03:55.616057
- [Oxidative stress response]: molAOP Builder mapping: high confidence, responsive connection; assessment relationship=None, basis=None, specificity=None, coverage=None; approved 2026-03-03T11:59:04.831564
- [Complement system in neuronal development and plasticity]: molAOP Builder mapping: medium confidence, other connection; assessment relationship=bidirectional, basis=likely, specificity=includes, coverage=minor; approved 2026-08-11T11:47:07.271097
- [Hippocampal synaptogenesis and neurogenesis]: molAOP Builder mapping: high confidence, causative connection; assessment relationship=causative, basis=known, specificity=includes, coverage=keysteps; approved 2026-08-11T11:47:17.464664
- [Hippocampal synaptogenesis and neurogenesis]: molAOP Builder mapping: high confidence, causative connection; assessment relationship=causative, basis=likely, specificity=includes, coverage=keysteps; approved 2026-08-11T11:46:57.939346
- [Molecular pathway for oxidative stress]: molAOP Builder mapping: high confidence, other connection; assessment relationship=None, basis=None, specificity=None, coverage=None; approved 2026-03-03T08:48:52.213466
- [Aryl hydrocarbon receptor pathway]: molAOP Builder mapping: high confidence, causative connection; assessment relationship=None, basis=None, specificity=None, coverage=None; approved 2026-04-12T16:58:05.530964
- [Aryl hydrocarbon receptor response to main mediators PAH and TCDD]: molAOP Builder mapping: high confidence, other connection; assessment relationship=bidirectional, basis=known, specificity=includes, coverage=keysteps; approved 2026-08-13T12:24:08.186131
References:
- Martens M et al. (2022) Providing Adverse Outcome Pathways from the AOP-Wiki in a Semantic Web Format to Increase Usability and Accessibility of the Content Appl In Vitro Toxicol. PMID 35388368
- Martens M et al. (2018) Introducing WikiPathways as a Data-Source to Support Adverse Outcome Pathways for Regulatory Risk Assessment of Chemicals and Nanomaterials Front Genet. PMID 30622555